MNXR131428: reaction in the MetaNetX namespace

Reaction: Alanyl-Proline (MNXM1371033) + 7-amino-4-(trifluoromethyl)coumarin (MNXM47736) = Ala-Pro-7-Amino-4-trifluoromethylcoumarin (MNXM166920) + H2O (WATER)
Not balanced or not checked.
Compounds:
- Alanyl-Proline (MNXM1371033; chebi:173889), C8H14N2O3, charge 0, SMILES CC(N)C(=O)N1CCCC1C(=O)O
- 7-amino-4-(trifluoromethyl)coumarin (MNXM47736; chebi:51772), C10H6F3NO2, charge 0, SMILES NC1=CC=C2C(=C1)OC(=O)C=C2C(F)(F)F
- Ala-Pro-7-Amino-4-trifluoromethylcoumarin (MNXM166920; sabiorkM:27879)
- H2O (WATER; mnx:WATER), H2O, charge 0, SMILES [H]O[H]
EC numbers: 3.4.14.5 (dipeptidyl-peptidase IV); 3.4.21.26 (prolyl oligopeptidase)

The same reaction in each source database:
- SABIO-RK 12656: H2O + Ala-Pro-7-Amino-4-trifluoromethylcoumarin = Ala-Pro + 7-Amino-4-trifluoromethylcoumarin
